MNXR194961: unspecific monooxygenase

Reaction: BR-A-535 + NADP(+) + H2O = fimasartan + O2 + NADPH
Not balanced or not checked.
Compounds:
- BR-A-535 (MNXM1137311; sabiorkM:31655)
- NADP(+) (MNXM5; chebi:58349), C21H25N7O17P3, charge -3, SMILES NC(=O)C1=CC=C[N+]([C@@H]2O[C@H](COP(=O)([O-])OP(=O)([O-])OC[C@H]3O[C@@H](N4C=NC5=C4N=CN=C5N)[C@H](OP(=O)([O-])[O-])[C@@H]3O)[C@@H](O)[C@H]2O)=C1
- H2O (WATER; mnx:WATER), H2O, charge 0, SMILES [H]O[H]
- fimasartan (MNXM156071; chebi:136044), C27H31N7OS, charge 0, SMILES CCCCC1=NC(C)=C(CC(=S)N(C)C)C(=O)N1CC1=CC=C(C2=CC=CC=C2C2=NN=NN2)C=C1
- O2 (MNXM735438; chebi:15379), O2, charge 0, SMILES O=O
- NADPH (MNXM738702; chebi:57783), C21H26N7O17P3, charge -4, SMILES NC(=O)C1=CN([C@@H]2O[C@H](COP(=O)([O-])OP(=O)([O-])OC[C@H]3O[C@@H](N4C=NC5=C4N=CN=C5N)[C@H](OP(=O)([O-])[O-])[C@@H]3O)[C@@H](O)[C@H]2O)C=CC1
EC numbers: 1.14.14.1 (unspecific monooxygenase)

The same reaction in each source database:
- SABIO-RK 15527: NADPH + O2 + Fimasartan = H2O + NADP+ + BR-A-535
